sulfur volatiles biosynthesis

Organisms with evidence: Arabidopsis thaliana col, Brassica oleracea
Source: MetaCyc

Identifier: PWY-6736
Synonyms: biosynthesis of sulphur volatiles
Pathway class: Metabolic Clusters; Sulfur Compound Metabolism
Linked pathways: thiocyanate -> glucosinolate activation
Expected taxonomic range: Brassicaceae
References: PMID 12369626, 18458837, 11752388, 4130022, 15845404

Summary:
Glucosinolates are substituted β-thioglucoside N-hydroxysulfates, formed by certain plants from any one of eight amino acids, namely, alanine, valine, leucine, isoleucine, phenylalanine, methionine, tyrosine and tryptophan. Over 115 naturally occurring glucosinolates have been identified [PMID 18458837]. Much of the diversity amongst glucosinolates arises from the addition of different sized alkyl groups to the side chain of the amino acids, principally valine, phenylalanine and methionine.

Glucosinolates are found prominently in the order Brassicaceae, which includes cabbage, mustard, oilseed rape, broccoli, and the model plant Arabidopsis, and are responsible for the typical sharp taste and odor of these plants.

The glucosinolates are hydrolyzed by the plant to compounds that are toxic to herbivores, and play an important role in plant defense. The hydrolysis of is catalyzed by myrosinases (b-thioglucoside glucohydrolase, EC 3.2.1.147 ), enzymes that are physically segregated from glucosinolates within the intact plant in specialized ''myrosin'' cells, and are brought into contact by tissue damage [Bones96].

The products of the myrosinase reaction are unstable aglycons, thiohydroximate-O-sulfates, that decompose to different types of products, depending on the chemical nature of the side chain of the parent glucosinolate and the conditions of hydrolysis. Products include nitriles, isothiocyanates, thiocyanates, oxazolidine-2-thiones, and epithionitriles.

Glucosinolates with an aliphatic side chain are generally hydrolyzed to yield isothiocyanates at a neutral pH. However, acidic pH or the presence of Fe2+ ions favors the production of nitriles [Gil80].

In some plants, additional proteins are involved in glucosinolate hydrolysis. For example, it has been shown that the presence of an epithiospecifier protein (ESP) results in conversion of thiohydroximate-O-sulfates to bioactive nitriles or epithionitriles [PMID 11752388]. If the parent glucosinolate possessed a terminal alkene group, epithionitriles are formed (by transfer of the sulfur atom from the basic glucosinolate backbone to the terminal alkene residue of the side chain), whereas other glucosinolates are converted to simple nitriles. The protein appears to have no catalytic activity in the absence of myrosinase [PMID 4130022, 11752388, 15845404]. In the absence of ESP, as in some Capparales species, isothiocynates are the only breakdown products [PMID 11752388].

About this pathway : The hydrolysis products of glucosinolates are methylated to volatile sulfur compounds by five distinct isoforms of thiol methyltransferases (TMT) in Brassica oleracea. The produced sulfur volatiles play a role in anti-insect and anti-pathogen activities. The expression pattern of TMT's in cabbage correlated with the glucosinolate accumulation. These TMT's possess the methyltransferase signature in their sequence but had distinct functions from them [PMID 12369626].

Reactions in order:
1. S-adenosyl-L-methionine + thiocyanate => methyl thiocyanate + S-adenosyl-L-homocysteine (EC 2.1.1.-; RXN-12189)
   enzyme: thiocyanate methyltransferase [Brassica oleracea], encoded by TMT1 (Q93V78), TMT2 (Q93XC4)
2. S-adenosyl-L-methionine + a thiol => S-adenosyl-L-homocysteine + a methyl thioether + H+ (EC 2.1.1.9; THIOL-S-METHYLTRANSFERASE-RXN)
   enzyme: thiol S-methyltransferase, gene not recorded
   enzyme: thiol methyltransferase, gene not recorded
   enzyme: thiol methyltransferase [Physcomitrella patens], encoded by SABATH1

Genes (3): TMT1, TMT2, SABATH1
